Pathway: fatty acid biosynthesis
Organism: Brachyspira hyodysenteriae (Treponema hyodysenteriae)

Class: Lipid metabolism

Member: Acyl carrier protein, gene acpP, UniProt O34163
  Location: Secreted
  Function: Carrier of the growing fatty acid chain in fatty acid biosynthesis (By similarity). Has hemolytic activity forming pores approximately 1 nm in diameter into erythrocytes. Is able to induce murine colonic lesions and to disrupt the integrity of epithelial cell monolayers.
